MNXR121099: reaction in the MetaNetX namespace

Reaction: a [PqsD protein]-L-cysteine + CO2 + (2-aminobenzoyl)acetyl-CoA = malonyl-CoA + S-anthraniloyl-L-cysteine residue + H(+)
Mass and charge balanced.
Compounds:
- a [PqsD protein]-L-cysteine (MNXM1089810; metacycM:PqsD-L-cysteine), C3H5NOS*2, charge 0, SMILES [*]N[C@@H](CS)C([*])=O
- CO2 (MNXM13; chebi:16526), CO2, charge 0, SMILES O=C=O
- (2-aminobenzoyl)acetyl-CoA (MNXM162336; chebi:131447), C30H39N8O18P3S, charge -4, SMILES CC(C)(COP(=O)([O-])OP(=O)([O-])OC[C@H]1O[C@@H](N2C=NC3=C2N=CN=C3N)[C@H](O)[C@@H]1OP(=O)([O-])[O-])[C@@H](O)C(=O)NCCC(=O)NCCSC(=O)CC(=O)C1=C(N)C=CC=C1
- malonyl-CoA (MNXM1106093; chebi:57384), C24H33N7O19P3S, charge -5, SMILES CC(C)(COP(=O)([O-])OP(=O)([O-])OC[C@H]1O[C@@H](N2C=NC3=C2N=CN=C3N)[C@H](O)[C@@H]1OP(=O)([O-])[O-])[C@@H](O)C(=O)NCCC(=O)NCCSC(=O)CC(=O)[O-]
- S-anthraniloyl-L-cysteine residue (MNXM162713; chebi:133304), C10H10N2O2S*2, charge 0, SMILES [*]N[C@@H](CSC(=O)C1=CC=CC=C1N)C([*])=O
- H(+) (MNXM1; mnx:PROTON), H, charge 1, SMILES [H+]

The same reaction in each source database:
- MetaCyc RXN-17702: a [PqsD protein]-S-anthraniloyl-L-cysteine + malonyl-CoA + H+ => (2-aminobenzoyl)acetyl-CoA + CO2 + a [PqsD protein]-L-cysteine
